Reaction: Palmitoyl-CoA + 1,2-Dipalmitoyl glycerol <-> Coenzyme A + Tripalmitin (SABIO-RK)

Acinetobacter calcoaceticus: diacylglycerol O-acyltransferase (EC 2.3.1.20), atfA (Q8GGG1). Source: A novel bifunctional wax ester synthase/acyl-CoA:diacylglycerol acyltransferase mediates wax ester and triacylglycerol biosynthesis in Acinetobacter calcoaceticus ADP1 (PMID 12502715).
  - 1,2-Dipalmitoyl glycerol + Palmitoyl-CoA => Tripalmitin + Coenzyme A; rate law Michaelis-Menten; recombinant; pH 7.4, 35 °C; Vmax 9.05e-10 mol s^-1 g^-1, concentration(Palmitoyl-CoA) 0 to 1.5e-05 M, concentration(1,2-Dipalmitoyl glycerol) 0.00375 M, Km(Palmitoyl-CoA) 2.11e-05 M